RHEA:49124: protodeoxyviolaceinate monooxygenase

Enzyme classification: EC 1.14.13.217, protodeoxyviolaceinate monooxygenase
Equation: protodeoxyviolaceinate + NADPH + O2 + H(+) = protoviolaceinate + NADP(+) + H2O
Left side:
- protodeoxyviolaceinate: CHEBI:90907; formula C21H14N3O2, charge -1; SMILES O=C([O-])c1[nH]c(-c2c[nH]c3ccccc23)cc1-c1c[nH]c2ccccc12
- NADPH [NADPH(4−)]: CHEBI:57783; formula C21H26N7O17P3, charge -4; SMILES NC(=O)C1=CN([C@@H]2O[C@H](COP(=O)([O-])OP(=O)([O-])OC[C@H]3O[C@@H](n4cnc5c(N)ncnc54)[C@H](OP(=O)([O-])[O-])[C@@H]3O)[C@@H](O)[C@H]2O)C=CC1
- O2 [dioxygen]: CHEBI:15379; formula O2, charge 0; SMILES O=O
- H(+) [hydron]: CHEBI:15378; formula H, charge 1; SMILES [H+]
Right side:
- protoviolaceinate: CHEBI:90898; formula C21H14N3O3, charge -1; SMILES O=C([O-])c1[nH]c(-c2c[nH]c3ccc(O)cc23)cc1-c1c[nH]c2ccccc12
- NADP(+) [NADP(3−)]: CHEBI:58349; formula C21H25N7O17P3, charge -3; SMILES NC(=O)c1ccc[n+]([C@@H]2O[C@H](COP(=O)([O-])OP(=O)([O-])OC[C@H]3O[C@@H](n4cnc5c(N)ncnc54)[C@H](OP(=O)([O-])[O-])[C@@H]3O)[C@@H](O)[C@H]2O)c1
- H2O [water]: CHEBI:15377; formula H2O, charge 0; SMILES O
Reaction SMILES (left to right): O=C([O-])C1=C(C2=CNC3=C2C=CC=C3)C=C(C2=CNC3=C2C=CC=C3)N1.NC(=O)C1=CN([C@@H]2O[C@H](COP(=O)([O-])OP(=O)([O-])OC[C@H]3O[C@@H](N4C=NC5=C4N=CN=C5N)[C@H](OP(=O)([O-])[O-])[C@@H]3O)[C@@H](O)[C@H]2O)C=CC1.O=O.[H+]>>O=C([O-])C1=C(C2=CNC3=C2C=CC=C3)C=C(C2=CNC3=C2C=C(O)C=C3)N1.NC(=O)C1=CC=C[N+]([C@@H]2O[C@H](COP(=O)([O-])OP(=O)([O-])OC[C@H]3O[C@@H](N4C=NC5=C4N=CN=C5N)[C@H](OP(=O)([O-])[O-])[C@@H]3O)[C@@H](O)[C@H]2O)=C1.[H]O[H]
Status: approved, chemically balanced.
Cross-references: MetaCyc RXN-13341; KEGG R11134
Comment: RHEA:49124 part of RHEA:49748

Enzymes curated in Swiss-Prot (1 proteins, 1 organisms):
- Chromobacterium violaceum (strain ATCC 12472 / DSM 30191 / JCM 1249 / CCUG 213 / NBRC 12614 / NCIMB 9131 / NCTC 9757 / MK): vioD, Protodeoxyviolaceinate monooxygenase (Q9S3U8; experimental; PMID:17176066, PMID:17925955)

Literature: PMID:21779844, PMID:17176066, PMID:17925955
